Reaction: Coniferonic acid (18:4(5Z,9Z,12Z,15Z)) + 1-octadecanoyl-sn-glycero-3-phosphoethanolamine = Phosphatidylethanolamine (18:0/18:4(5Z,9Z,12Z,15Z)) + H2O
Not balanced or not checked.
Compounds:
- Coniferonic acid (18:4(5Z,9Z,12Z,15Z)) (MNXM145806; biggM:ca)
- 1-octadecanoyl-sn-glycero-3-phosphoethanolamine (MNXM722840; chebi:75036), C23H48NO7P, charge 0, SMILES CCCCCCCCCCCCCCCCCC(=O)OC[C@@H](O)COP(=O)([O-])OCC[NH3+]
- Phosphatidylethanolamine (18:0/18:4(5Z,9Z,12Z,15Z)) (MNXM146214; biggM:pe1801845Z9Z12Z15Z)
- H2O (WATER; mnx:WATER), H2O, charge 0, SMILES [H]O[H]

The same reaction in each source database:
- BiGG: 1-Acyl-sn-glycero-3-phosphoethanolamine (n-C18:0) + Coniferonic acid (18:4(5Z,9Z,12Z,15Z)) = H2O H2O + Phosphatidylethanolamine (18:0/18:4(5Z,9Z,12Z,15Z))

Names: Phospholipase A2 (18:0/18:4(5Z,9Z,12Z,15Z))

Source identifiers: BiGG PLPSA21801845Z9Z12Z15Z
MetaNetX MNXR143301
